Ddr2
Organism: Mus musculus
Protein name: Discoidin domain-containing receptor 2

Ligands in cell-cell communication lists:
1. Col1a1 (Collagen alpha-1(I) chain): listed by Baccin 2020, Cain 2020, ConnectomeDB2025, LIANA mouse consensus, NicheNet v1, OmniPath ligrecextra, Skelly 2018; inferred from the human pair; stimulation; ecm ligand; curators' verdict: correct; PMID 12611880, 9659899, 9659900, 16884738, 16626936, 17318226
2. Col3a1 (Collagen alpha-1(III) chain): listed by Baccin 2020, Cain 2020, CellTalkDB, ConnectomeDB2025, LIANA mouse consensus, OmniPath ligrecextra, Skelly 2018; inferred from the human pair; ecm ligand; curators' verdict: correct; PMID 9659899, 9659900, 16626936
3. Anxa1 (Annexin A1): listed by NicheNet v1; predicted
4. Cdh1 (Cadherin-1): listed by NicheNet v1; predicted
5. Cdh2 (Cadherin-2): listed by NicheNet v1; predicted
6. Col11a1 (Collagen alpha-1(XI) chain): listed by ConnectomeDB2025; inferred from the human pair; PMID 36233024
7. Col11a2 (Collagen alpha-2(XI) chain): listed by ConnectomeDB2025; inferred from the human pair; PMID 36233024
8. Col1a2 (Collagen alpha-2(I) chain): listed by ConnectomeDB2025; inferred from the human pair; PMID 9659899, 9659900
9. Col2a1 (Collagen alpha-1(II) chain): listed by ConnectomeDB2025; inferred from the human pair; PMID 15544808, 17703188, 9659900
10. Col4a1 (Collagen alpha-1(IV) chain): listed by ConnectomeDB2025; inferred from the human pair; PMID 9659900
11. Col4a2 (Collagen alpha-2(IV) chain): listed by ConnectomeDB2025; inferred from the human pair; PMID 9659900
12. Col4a3 (Collagen alpha-3(IV) chain): listed by ConnectomeDB2025; inferred from the human pair; PMID 9659900
13. Col4a4 (Collagen alpha-4(IV) chain): listed by ConnectomeDB2025; inferred from the human pair; PMID 9659900
14. Col4a5 (Collagen alpha-5(IV) chain): listed by ConnectomeDB2025; inferred from the human pair; PMID 9659900
15. Col4a6: listed by ConnectomeDB2025; inferred from the human pair; PMID 9659900
16. Col5a1 (Collagen alpha-1(V) chain): listed by ConnectomeDB2025; inferred from the human pair; PMID 9659900
17. Col5a2 (Collagen alpha-2(V) chain): listed by ConnectomeDB2025; inferred from the human pair; PMID 9659900
18. Col5a3: listed by ConnectomeDB2025; inferred from the human pair; PMID 9659900
19. Dsg2 (Desmoglein-2): listed by NicheNet v1; predicted
20. Pcdh7: listed by NicheNet v1; predicted